Pathway: (R)-pantothenate biosynthesis
Organism: Acidobacterium capsulatum (strain ATCC 51196 / DSM 11244 / BCRC 80197 / JCM 7670 / NBRC 15755 / NCIMB 13165 / 161)

Class: Cofactor biosynthesis

Sub-pathway: (R)-pantothenate from (R)-pantoate and beta-alanine
Step 1 of 1: Pantothenate synthetase, gene panC (ACP_2002), UniProt C1F8U3, EC 6.3.2.1
  (R)-pantoate + beta-alanine + ATP = (R)-pantothenate + AMP + diphosphate + H(+) [RHEA:10912]
  Location: Cytoplasm
  Evidence for the pathway: by sequence model
